Pathway: 5,6,7,8-tetrahydromethanopterin biosynthesis
Organism: Aeropyrum pernix (strain ATCC 700893 / DSM 11879 / JCM 9820 / NBRC 100138 / K1)

Class: Cofactor biosynthesis

Member: GTP cyclohydrolase MptA, gene mptA (APE_2308), UniProt Q9Y9I0, EC 3.5.4.39
  GTP + H2O = 7,8-dihydroneopterin 2',3'-cyclic phosphate + formate + diphosphate + H(+) [RHEA:25860]
  Cofactors: Fe(2+)
  Function: Converts GTP to 7,8-dihydro-D-neopterin 2',3'-cyclic phosphate, the first intermediate in the biosynthesis of coenzyme methanopterin.
  Evidence for the pathway: by sequence model
